Target: SMC6
Organism: Homo sapiens
Identifier: Q96SB8
Protein name: Structural maintenance of chromosomes protein 6

Regulation collected from pathway and interaction resources:
1. NSMCE2 (E3 SUMO-protein ligase NSE2) activates SMC6 [HINT, IntAct, SPIKE; PMID 18086888, 26496610, 33961781, 16055714]
2. AR (Androgen receptor) regulates transcription of SMC6 [HTRIdb; PMID 20610535]
3. FOXP3 (Forkhead box protein P3) regulates transcription of SMC6 [HTRIdb; PMID 20554955]
4. Binding partners, no direction known: NSMCE1 [BioGRID, HINT, IntAct; PMID 14701739, 18086888, 26496610, 33961781]; NSMCE3 [HINT, IntAct; PMID 18086888, 26496610, 27427983, 33961781]; SLF2 [HINT, IntAct; PMID 26496610, 32389690, 33961781]; SMC5 [HINT, IntAct, Lit-BM-17; PMID 15601840, 18086888, 26496610, 33961781, 32389690, 11408570]

Intercellular roles and location: intracellular